Organism: Saccharomyces cerevisiae S288C
Source: YeastPathways SGD 22.5

Reactions in order:
1. S-adenosyl-L-methionine [out] => S-adenosyl-L-methionine [in] (location: cytosol to mitochondrial lumen, plasma membrane (sensu Fungi))
   enzyme: mitochondrial S-adenosylmethionine carrier protein, encoded by PET8 (YNL003C)

Genes (2): PET8, SUC2

Pathway name: sucrose degradation

Identifier: SUCUTIL-PWY-2
Pathway class: Sucrose Degradation
Linked pathways: β-D-glucopyranose -> glucose-6-phosphate biosynthesis -> superpathway of glucose fermentation; D-fructose -> fructose degradation
Evidence: experimental
References: PMID 9467897
